MNXR202403: reaction in the MetaNetX namespace

Reaction: reduced [NADPH--hemoprotein reductase] (MNXM1090405) + (11R)-19-hydroxycarlactone (MNXM1378839) + O2 (MNXM735438) = oxidized [NADPH--hemoprotein reductase] (MNXM1090406) + (11R)-19-oxocarlactone (MNXM1378840) + 2 H2O (WATER)
Not balanced or not checked.

The same reaction in each source database:
- Rhea 76091: (11R)-19-hydroxycarlactone + reduced [NADPH--hemoprotein reductase] + O2 = (11R)-19-oxocarlactone + oxidized [NADPH--hemoprotein reductase] + 2 H2O + H(+)
